EC 5.6.2.2: DNA topoisomerase (ATP-hydrolysing) (BRENDA) (part 9 of 13)

Jeong, B.; Choi, H.; Thapa, P.; Karki, R.; Lee, E.; Nam, J.; Na, Y.; Ha, E.; Kwon, Y.; Lee, E. Synthesis, topoisomerase I and II inhibitory activity, cytotoxicity, and structure-activity relationship study of rigid analogues of 2,4,6-trisubstituted pyridine containing 5,6-dihydrobenzo[h]quinoline moiety (2011), Bull. Korean Chem. Soc., 32, 303-306.
Organisms: Homo sapiens
Substrates and products: substrate is plasmid DNA
Inhibitors (-): 2,4-di(furan-2-yl)-5,6-dihydrobenzo[h]quinoline; 2,4-di(pyridin-2-yl)-5,6-dihydrobenzo[h]quinoline; 2,4-di(thiophen-2-yl)-5,6-dihydrobenzo[h]quinoline; 2,4-diphenyl-5,6-dihydrobenzo[h]quinoline; 2-(furan-2-yl)-4-(furan-3-yl)-5,6-dihydrobenzo[h]quinoline; 2-(furan-2-yl)-4-(pyridin-2-yl)-5,6-dihydrobenzo[h]quinoline; 2-(furan-2-yl)-4-(thiophen-2-yl)-5,6-dihydrobenzo[h]quinoline; 2-(furan-2-yl)-4-(thiophen-3-yl)-5,6-dihydrobenzo[h]quinoline; 2-(furan-2-yl)-4-phenyl-5,6-dihydrobenzo[h]quinoline; 2-(pyridin-2-yl)-4-(thiophen-2-yl)-5,6-dihydrobenzo[h]quinoline; 2-(pyridin-2-yl)-4-(thiophen-3-yl)-5,6-dihydrobenzo[h]quinoline; 2-(thiophen-2-yl)-4-(thiophen-3-yl)-5,6-dihydrobenzo[h]quinoline; 2-phenyl-4-(pyridin-2-yl)-5,6-dihydrobenzo[h]quinoline; 2-phenyl-4-(thiophen-2-yl)-5,6-dihydrobenzo[h]quinoline; 2-phenyl-4-(thiophen-3-yl)-5,6-dihydrobenzo[h]quinoline; 4-(furan-2-yl)-2-(pyridin-2-yl)-5,6-dihydrobenzo[h]quinoline; 4-(furan-2-yl)-2-(thiophen-2-yl)-5,6-dihydrobenzo[h]quinoline; 4-(furan-2-yl)-2-phenyl-5,6-dihydrobenzo[h]quinoline; 4-(furan-3-yl)-2-(pyridin-2-yl)-5,6-dihydrobenzo[h]quinoline; 4-(furan-3-yl)-2-(thiophen-2-yl)-5,6-dihydrobenzo[h]quinoline; 4-(furan-3-yl)-2-phenyl-5,6-dihydrobenzo[h]quinoline; 4-(pyridin-2-yl)-2-(thiophen-2-yl)-5,6-dihydrobenzo[h]quinoline; 4-phenyl-2-(pyridin-2-yl)-5,6-dihydrobenzo[h]quinoline; 4-phenyl-2-(thiophen-2-yl)-5,6-dihydrobenzo[h]quinoline; etoposide; synthesis, topoisomerase II inhibitory activity, cytotoxicity, and structure-activity relationship study of rigid analogues of 2,4,6-trisubstituted pyridine containing 5,6-dihydrobenzo[h]quinoline moiety, overview. No inhibition of topo II by 12, 24, 28, and 29, these compounds are specific for topo I, EC 5.99.1.2
Source tissue: DU-145 cell; HCT-15 cell; HeLa cell; K-562 cell; MCF-7 cell
Names used: topo II; Topoisomerase II

Wang, G.; Huang, H.; Gao, J.; Chen, P.; You, W.; Wu, B.; Wang, M. Tissue microarray analysis of topoisomerase IIalpha protein in gastric adenocarcinomas: histogenetic and prognostic implications (2011), Cancer Genomics Proteomics, 8, 127-133.
Organisms: Homo sapiens
Protein: gene TOP2A
Localisation: nucleus
Source tissue: adenocarcinoma cell; gastric cancer cell (primary. Topo-IIalpha expression in the gastric adenocarcinoma is positively correlated with tumor location in the gastric cardia, intestinal histological type, late age onset of gastric adenocarcinoma, and male gender, but with no other clinicopathological parameters or with survival, overview); gastric mucosa; gene TOP2A tissue microarray expression analysis
Cloning: gene TOP2A, tissue microarray expression analysis
Names used: topo-IIalpha; topoisomerase IIalpha

Nevin, L.M.; Xiao, T.; Staub, W.; Baier, H. Topoisomerase IIbeta is required for lamina-specific targeting of retinal ganglion cell axons and dendrites (2011), Development, 138, 2457-2465.
Organisms: Danio rerio, Danio rerio TL / WIK
Cofactors: ATP (Top2b contains an N-terminal ATPase region, which initially binds the t-strand, and part of the adjacent domain that transduces the power of ATP hydrolysis into a conformational change) [Danio rerio]
Metals and ions: Mg2+ (required) [Danio rerio]
Function: malfunction (GC axon and tectal neurite targeting are aberrant in the noto mutant tectum. The noto mutant also has neurite organization defects in the tectal neuropil, phenotype, overview. In chimeras in which wild-type axons innervate a mutant tectum, laminar targeting is free of errors. By contrast, mutant axons innervating the SFGS lamina of wild-type tectum appear disorganized and trespass between sublaminae) [Danio rerio]; physiological function (Top2b is a DNA-modifying enzyme that binds two double helices, cleaves one, the g-strand, and passes the other, the t-strand, through the break, and then re-anneals the cleaved strand. Topoisomerase IIbeta is required showing a specific, retina-autonomous role in GC axon lamina-specific targeting of retinal ganglion cell axons and dendrites, overview) [Danio rerio]
Localisation: nucleus [Danio rerio]
Source tissue: central nervous system [Danio rerio]; ganglion (axons and dendrites) [Danio rerio]; larva [Danio rerio]; during fish developement, top2b mRNA is broadly expressed at early stages and becomes restricted to the central nervous system later. Noto heterozygotes in the TL strain are crossed with fish from the highly polymorphic WIK strain, and adult TL/WIK noto heterozygotes are bred repeatedly to generate TL/WIK recombinant wild-type and mutant larvae [Danio rerio]; neuron [Danio rerio]; retina [Danio rerio]
Variants: construction of a mutant top2b lacking the domains necessary to bind and cleave the g-strand, as well as the exit gate for the t-strand, phenotype, overview [Danio rerio]
Names used: Top2b [Danio rerio]; topoisomerase IIbeta [Danio rerio]

Xie, P. Dynamics of strand passage catalyzed by topoisomerase II (2010), Eur. Biophys. J., 39, 1251-1259.
Organisms: Homo sapiens
Substrates and products: transport of the T-segment through the transiently cleaved G-DNA segment and the opened C-gate is via a free diffusion mechanism, opening and closing dynamics of the C-gate, two-gate model for chemomechanical coupling of topoisomerase II, detailed overview
Cofactors: ATP (dynamics of ATP-dependent T-transport)
Metals and ions: Mg2+ (required)
Function: physiological function (DNA topoisomerase II is a homodimeric molecular machine that uses ATP hydrolysis to untangle DNA by passing one double-stranded DNA duplex, T-segment, through another double-stranded duplex, G-segment. Dynamics of ATP-dependent T-transport, overview)
Subunits: homodimer
Names used: DNA topoisomerase II; topo II; Topoisomerase II; type II DNA topoisomerase

Hajbi, Y.; Neagoie, C.; Biannic, B.; Chilloux, A.; Vedrenne, E.; Baldeyrou, B.; Bailly, C.; Merour, J.Y.; Rosca, S.; Routier, S.; Lansiaux, A. Synthesis and biological activities of new furo[3,4-b]carbazoles: potential topoisomerase II inhibitors (2010), Eur. J. Med. Chem., 45, 5428-5437.
Organisms: Homo sapiens
Substrates and products: substrate is supercoiled plasmid DNA
Inhibitors (-): (3,5-dimethoxybenzene)-propynoic acid; (3,5-dimethoxybenzene)-propynoic acid methyl ester; 1,3-benzodioxole-5-carbaldehyde; 1-(2,2-dibromoethenyl)-3,5-dimethoxybenzene; 1-(2,2-dibromoethenyl)-4-methoxybenzene; 1-benzenesulfonyl-3-chloropropenyl-1H-indole; 1-benzenesulfonyl-5-benzyloxy-3-chloropropenyl-1H-indole; 3,4,5-trimethoxybenzaldehyde; 3,4,5-trimethoxyphenylpropynoic-3-(1-benzenesulfonyl-1H-indol-3-yl)-allyl ester; 3,4-dimethoxybenzaldehyde; 3,4-dimethoxyphenylpropynoic-3-(1-benzenesulfonyl-1Hindol-3-yl)-allyl ester; 3,4-methylenedioxyphenylpropynoic-3-(1-benzenesulfonyl-1H-indol-3-yl)-allyl ester; 3,5-dimethoxybenzaldehyde; 3,5-dimethoxyphenylpropynoic-3-(1-benzenesulfonyl-1H-indol-3-yl)-allyl ester; 3-(1,3-benzodioxol-5-yl)prop-2-ynoic acid; 3-(3,4,5-trimethoxyphenyl)prop-2-ynoic acid; 3-(3,4-dimethoxyphenyl)prop-2-ynoic acid; 3-(4-methoxyphenyl)prop-2-ynoic acid; 3-[(1E)-3-chloroprop-1-en-1-yl]-1-(phenylsulfonyl)-1H-indole; 4-(2,2-dibromoethenyl)-1,2-dimethoxybenzene; 4-(3,4,5-trimethoxyphenyl)-1,5-dihydro-3H-furo[3,4-b]carbazol-3-one; 4-methoxybenzaldehyde; 4-methoxyphenylpropynoic-3-(1-benzenesulfonyl-1Hindol-3-yl)-allyl ester; 5-(2,2-dibromoethenyl)-1,2,3-trimethoxybenzene; 5-(2,2-dibromoethenyl)-1,3-benzodioxole; 9-benzenesulfonyl-4-(3,4,5-trimethoxyphenyl)-1,5-dihydro-H-furo[3,4-b]carbazol-3-one; 9-benzenesulfonyl-4-(3,4-dimethoxyphenyl)-1,5-dihydro-3H-furo[3,4-b]carbazol-3-one; 9-benzenesulfonyl-4-(3,4-methylenedioxyphenyl)-1,5-dihydro-3H-furo[3,4-b]carbazol-3-one; 9-benzenesulfonyl-4-(3,5-dimethoxyphenyl)-1,5-dihydro-3H-furo[3,4-b]carbazol-3-one; 9-benzenesulfonyl-4-(4-methoxyphenyl)-1,5-dihydro-3Hfuro[3,4-b]carbazol-3-one; etoposide; methyl 3-(1,3-benzodioxol-5-yl)prop-2-ynoate; methyl 3-(3,4,5-trimethoxyphenyl)prop-2-ynoate; methyl 3-(3,4-dimethoxyphenyl)prop-2-ynoate; methyl 3-(4-methoxyphenyl)prop-2-ynoate; DNA binding, topoisomerase inhibition and cytotoxic properties of 1,5-dihydro-4-(substituted phenyl)-3H-furo[3,4-b]carbazol-3-ones, synthesised via a key step Diels-Alder reaction under microwave irradiation, overview
Names used: Topoisomerase II

Jun, K.Y.; Lee, E.Y.; Jung, M.J.; Lee, O.H.; Lee, E.S.; Park Choo, H.Y.; Na, Y.; Kwon, Y. Synthesis, biological evaluation, and molecular docking study of 3-(3-heteroatom substituted-2-hydroxy-1-propyloxy) xanthone analogues as novel topoisomerase IIalpha catalytic inhibitor (2011), Eur. J. Med. Chem., 46, 1964-1971.
Organisms: Homo sapiens
Substrates and products: substrate for DNA topo IIalpha is supercoiled pBR322 plasmid DNA
Cofactors: ATP (the ATP-binding domain is conserved evolutionally and belongs to the GHKL family)
Metals and ions: Mg2+ (required)
Inhibitors (-): 1-hydroxy-3-(oxiran-2-ylmethoxy)-9H-xanthen-9-one; 1-hydroxy-3-[2-hydroxy-3-(2-hydroxyethoxy)propoxy]-9H-xanthen-9-one (89.25% inhibition at 0.1 mM); 1-hydroxy-3-[2-hydroxy-3-(propylamino)propoxy]-9H-xanthen-9-one (100% inhibition at 0.1 mM. ATPase inhibitory activity, molecular docking, overview. The compound shows a stable binding pattern to the ATP-binding domain of topo II); 1-hydroxy-3-[2-hydroxy-3-[(2-hydroxyethyl)amino]propoxy]-9H-xanthen-9-one (100% inhibition at 0.1 mM); 1-hydroxy-3-[2-hydroxy-3-[(2-hydroxyethyl)sulfanyl]propoxy]-9H-xanthen-9-one (63.75% inhibition at 0.1 mM); 1-hydroxy-3-[2-hydroxy-3-[(3-hydroxypropyl)amino]propoxy]-9H-xanthen-9-one (100% inhibition at 0.1 mM); 1-hydroxy-3-[2-hydroxy-3-[(3-hydroxypropyl)sulfanyl]propoxy]-9H-xanthen-9-one (68% inhibition at 0.1 mM); 3-[3-[(2-chloroethyl)sulfanyl]-2-hydroxypropoxy]-1-hydroxy-9H-xanthen-9-one (45.33% inhibition at 0.1 mM); 3-[3-[bis(2-hydroxyethyl)amino]-2-hydroxypropoxy]-1-hydroxy-9H-xanthen-9-one (100% inhibition at 0.1 mM); camptothecin; etoposide (77.7% inhibition at 0.1 mM); molecular docking study, overview; novobiocin (inhibits the ATPase activity)
Localisation: nucleus
Source tissue: DU-145 cell; HCT-116 cell; HeLa cell; HL-60 cell; MDA-MB-231 cell
Subunits: topo II consists of an N-terminal ATP-binding domain, DNA binding/cleavage domain known as the central domain, and a C-terminal tail. The ATP-binding domain is conserved evolutionally and belongs to the GHKL family
pH optimum: 7.5 (assay at, ATPase activity); 7.9 (assay at, topo IIalpha activity)
Temperature optimum: 30 °C (assay at, topo IIalpha activity); 37 °C (assay at, ATPase activity)
Names used: Topo IIalpha; topoisomerase IIalpha

Thapa, U.; Thapa, P.; Karki, R.; Yun, M.; Choi, J.H.; Jahng, Y.; Lee, E.; Jeon, K.H.; Na, Y.; Ha, E.M.; Cho, W.J.; Kwon, Y.; Lee, E.S. Synthesis of 2,4-diaryl chromenopyridines and evaluation of their topoisomerase I and II inhibitory activity, cytotoxicity, and structure-activity relationship (2011), Eur. J. Med. Chem., 46, 3201-3209.
Organisms: Homo sapiens
Substrates and products: substrate for DNA topo IIalpha is supercoiled pBR322 plasmid DNA
Cofactors: ATP
Metals and ions: Mg2+ (required)
Inhibitors (-): 2,4-di(furan-2-yl)-5H-chromeno[4,3-b]pyridine (11.6% inhibition at 0.1 mM); 2,4-di(pyridin-2-yl)-5H-chromeno[4,3-b]pyridine (10.6% inhibition at 0.1 mM); 2,4-di(thiophen-2-yl)-5H-chromeno[4,3-b]pyridine (7.9% inhibition at 0.1 mM); 2,4-di(thiophen-3-yl)-5H-chromeno[4,3-b]pyridine; 2,4-diphenyl-5H-chromeno[4,3-b]pyridine (15.4% inhibition at 0.1 mM); 2-(furan-2-yl)-4-(pyridin-2-yl)-5H-chromeno[4,3-b]pyridine (2.0% inhibition at 0.1 mM); 2-(furan-2-yl)-4-(pyridin-3-yl)-5H-chromeno[4,3-b]pyridine (5.6% inhibition at 0.1 mM); 2-(furan-2-yl)-4-(thiophen-2-yl)-5H-chromeno[4,3-b]pyridine (6.8% inhibition at 0.1 mM); 2-(furan-2-yl)-4-phenyl-5H-chromeno[4,3-b]pyridine (28.4% inhibition at 0.1 mM); 2-(pyridin-2-yl)-4-(pyridin-3-yl)-5H-chromeno[4,3-b]pyridine (8.6% inhibition at 0.1 mM); 2-(pyridin-2-yl)-4-(thiophen-2-yl)-5H-chromeno[4,3-b]pyridine (19.4% inhibition at 0.1 mM); 2-phenyl-4-(pyridin-2-yl)-5H-chromeno[4,3-b]pyridine (8.6% inhibition at 0.1 mM); 2-phenyl-4-(pyridin-3-yl)-5H-chromeno[4,3-b]pyridine (14.0% inhibition at 0.1 mM); 2-phenyl-4-(thiophen-2-yl)-5H-chromeno[4,3-b]pyridine (10.8% inhibition at 0.1 mM); 2-phenyl-4-(thiophen-3-yl)-5H-chromeno[4,3-b]pyridine (17.6% inhibition at 0.1 mM); 4-(furan-2-yl)-2-(pyridin-2-yl)-5H-chromeno[4,3-b]pyridine (23.4% inhibition at 0.1 mM); 4-(furan-2-yl)-2-(thiophen-2-yl)-5H-chromeno [4,3-b]pyridine (14.1% inhibition at 0.1 mM); 4-(furan-2-yl)-2-(thiophen-2-yl)-5H-chromeno[4,3-b]pyridine; 4-(furan-2-yl)-2-phenyl-5H-chromeno[4,3-b]pyridine (11.5% inhibition at 0.1 mM); 4-(furan-3-yl)-2-(thiophen-2-yl)-5H-chromeno[4,3-b]pyridine (8.4% inhibition at 0.1 mM); 4-(furan-3-yl)-2-phenyl-5H-chromeno[4,3-b]pyridine (10.5% inhibition at 0.1 mM); 4-(pyridin-2-yl)-2-(thiophen-2-yl)-5H-chromeno[4,3-b]pyridine (8.5% inhibition at 0.1 mM); 4-(pyridin-2-yl)-2-(thiophen-3-yl)-5H-chromeno[4,3-b]pyridine (25.3% inhibition at 0.1 mM); 4-phenyl-2-(pyridin-2-yl)-5H-chromeno[4,3-b]pyridine (7.2% inhibition at 0.1 mM); 4-phenyl-2-(thiophen-2-yl)-5H-chromeno[4,3-b]pyridine (7.5% inhibition at 0.1 mM); camptothecin; etoposide; synthesis of 2,4-diaryl chromenopyridines and evaluation of their topoisomerase II inhibitory activity, cytotoxicity, and structure-activity relationship, overview. 2-Furyl or 2-thienyl at 2- or 4-position of central pyridine is crucial in displaying topo I or II inhibitory activity and cytotoxicity
Localisation: nucleus
Source tissue: commercial preparation (DNA topo IIalpha); DU-145 cell (a prostate tumor cell line); HCT-15 cell (a colorectal adenocarcinoma cell line); HeLa cell; HL-60 cell (a myeloid leukemic tumor cell line); MDA-MB-231 cell (a breast tumor cell line)
pH optimum: 7.9 (assay at)
Temperature optimum: 30 °C (assay at)
Names used: DNA topo IIalpha; Topoisomerase II

Huang, H.; Chen, Q.; Ku, X.; Meng, L.; Lin, L.; Wang, X.; Zhu, C.; Wang, Y.; Chen, Z.; Li, M.; Jiang, H.; Chen, K.; Ding, J.; Liu, H. A series of alpha-heterocyclic carboxaldehyde thiosemicarbazones inhibit topoisomerase IIalpha catalytic activity (2010), J. Med. Chem., 53, 3048-3064.
Organisms: Homo sapiens
Substrates and products: substrate for topo IIalpha is supercoiled pBR322 plasmid DNA. Topo II-mediated DNA strand passage requires ATP binding, so reactions in the absence of ATP represent the cleavage and relegation events that take place prior to topo II catalyzed DNA strand passage
Cofactors: ATP
Metals and ions: Mg2+ (required)
Inhibitors (-): (2E)-2-(1,3-benzothiazol-2-ylmethylidene)-N,N-dimethylhydrazinecarbothioamide; (2E)-2-(1,3-benzothiazol-2-ylmethylidene)hydrazinecarbothioamide; (2E)-2-(1,8-naphthyridin-2-ylmethylidene)hydrazinecarbothioamide; (2E)-2-(1-benzothiophen-2-ylmethylidene)hydrazinecarbothioamide; (2E)-2-(benzo[h][1,6]naphthyridin-5-ylmethylidene)-N,N-dimethylhydrazinecarbothioamide; (2E)-2-(benzo[h][1,6]naphthyridin-5-ylmethylidene)hydrazinecarbothioamide; (2E)-2-(quinolin-2-ylmethylidene)-N-[2-(trifluoromethyl)phenyl]hydrazinecarbothioamide; (2E)-2-(quinolin-2-ylmethylidene)-N-[4-(trifluoromethyl)phenyl]hydrazinecarbothioamide; (2E)-2-(quinolin-2-ylmethylidene)hydrazinecarbothioamide; (2E)-2-(quinoxalin-2-ylmethylidene)hydrazinecarbothioamide; (2E)-2-(thieno[2,3-b]pyridin-2-ylmethylidene)hydrazinecarbothioamide; (2E)-2-[(3,4-dimethylthieno[2,3-b]thiophen-2-yl)methylidene]hydrazinecarbothioamide; (2E)-N,N-dimethyl-2-(1,8-naphthyridin-2-ylmethylidene)hydrazinecarbothioamide; (2E)-N,N-dimethyl-2-(quinolin-2-ylmethylidene)hydrazinecarbothioamide (exhibits broad antiproliferative activity arresting synchronized cells at the M-phase, also exhibits iron chelator activity, and topoisomerase IIalpha catalytic inhibition, the latter due to direct interaction with the ATPase domain, blocks of ATP hydroly); (2E)-N,N-dimethyl-2-(quinoxalin-2-ylmethylidene)hydrazinecarbothioamide; (2E)-N,N-dimethyl-2-(thieno[2,3-b]pyridin-2-ylmethylidene)hydrazinecarbothioamide; (2E)-N-(2-bromophenyl)-2-(quinolin-2-ylmethylidene)hydrazinecarbothioamide; (2E)-N-(2-fluorophenyl)-2-(quinolin-2-ylmethylidene)hydrazinecarbothioamide; (2E)-N-(2-methoxy-5-methylphenyl)-2-(quinolin-2-ylmethylidene)hydrazinecarbothioamide; (2E)-N-(2-methoxyphenyl)-2-(quinolin-2-ylmethylidene)hydrazinecarbothioamide; (2E)-N-(2-methylphenyl)-2-(quinolin-2-ylmethylidene)hydrazinecarbothioamide; (2E)-N-(3-bromophenyl)-2-(quinolin-2-ylmethylidene)hydrazinecarbothioamide; (2E)-N-(3-chlorophenyl)-2-(quinolin-2-ylmethylidene)hydrazinecarbothioamide; (2E)-N-(3-fluorophenyl)-2-(quinolin-2-ylmethylidene)hydrazinecarbothioamide; (2E)-N-(3-methoxyphenyl)-2-(quinolin-2-ylmethylidene)hydrazinecarbothioamide; (2E)-N-(3-methylphenyl)-2-(quinolin-2-ylmethylidene)hydrazinecarbothioamide; (2E)-N-(4-bromophenyl)-2-(quinolin-2-ylmethylidene)hydrazinecarbothioamide; (2E)-N-(4-chlorophenyl)-2-(quinolin-2-ylmethylidene)hydrazinecarbothioamide; (2E)-N-(4-cyanophenyl)-2-(quinolin-2-ylmethylidene)hydrazinecarbothioamide; (2E)-N-(4-fluorophenyl)-2-(quinolin-2-ylmethylidene)hydrazinecarbothioamide; (2E)-N-(4-methoxyphenyl)-2-(quinolin-2-ylmethylidene)hydrazinecarbothioamide; (2E)-N-(4-methylphenyl)-2-(quinolin-2-ylmethylidene)hydrazinecarbothioamide; (2E)-N-(4-methylphenyl)-2-(quinolin-2-ylmethylidene)hydrazinecarboxamide; (2E)-N-benzyl-2-(quinolin-2-ylmethylidene)hydrazinecarbothioamide; (2E)-N-phenyl-2-(quinolin-2-ylmethylidene)hydrazinecarbothioamide; (2E)-N-[2',6'-di(propan-2-yl)biphenyl-4-yl]-2-(quinolin-2-ylmethylidene)hydrazinecarbothioamide; IC50 values for in vivo inhibition of the enzyme in human cancer cell lines, overview
Function: physiological function (topo IIalpha has essential roles in sister chromatid separation at anaphase)
Localisation: nucleus
Source tissue: HeLa cell; HL-60 cell; HT-29 cell; K-562 cell; SGC-7901 cell
pH optimum: 8 (assay at)
Temperature optimum: 37 °C (assay at)
Names used: Topo IIalpha; topoisomerase IIalpha

Baviskar, A.T.; Madaan, C.; Preet, R.; Mohapatra, P.; Jain, V.; Agarwal, A.; Guchhait, S.K.; Kundu, C.N.; Banerjee, U.C.; Bharatam, P.V. N-fused imidazoles as novel anticancer agents that inhibit catalytic activity of topoisomerase IIalpha and induce apoptosis in G1/S phase (2011), J. Med. Chem., 54, 5013-5030.
Organisms: Homo sapiens
Protein: TOP2A (P11388)
Substrates and products: kinetoplast DNA is used as a substrate in a decatenation assay
Cofactors: ATP (ATP and AMPPNP dock into the ATPase domain of hTopoIIalpha); binding structure of 5'-adenylyl-beta,gamma-imidodiphosphate, i.e AMPPNP, a nonhydrolyzable ATP analogue, PDB ID 1ZXM
Metals and ions: Mg2+ (required)
Inhibitors (-): 2-(4-chlorophenyl)-N-cyclohexylimidazo[1,2-a]pyrazin-3-amine; 2-(4-chlorophenyl)imidazo[1,2-a]pyrazin-3-amine; 2-(4-chlorophenyl)imidazo[1,2-a]pyridin-3-amine; 2-(4-methoxyphenyl)imidazo[1,2-a]pyrazin-3-amine; 4-(3-amino-6-bromoimidazo[1,2-a]pyridin-2-yl)benzonitrile; 4-[2-(tert-butylamino)imidazo[1,2-a]pyrimidin-3-yl]benzonitrile; 4-[3-(tert-butylamino)imidazo[1,2-a]pyrazin-2-yl]benzoic acid; 4-[3-(tert-butylamino)imidazo[1,2-a]pyridin-2-yl]benzoic acid; 4-[3-(tert-butylamino)imidazo[1,2-a]pyridin-2-yl]benzonitrile; 6-chloro-2-(pyridin-2-yl)imidazo[1,2-a]pyridin-3-amine; ethyl 2-(4-chlorophenyl)-3-(cyclohexylamino)-1H-imidazo[1,2-b]pyrazole-7-carboxylate; ethyl 3-(tert-butylamino)-2-(4-chlorophenyl)-1H-imidazo[1,2-b]pyrazole-7-carboxylate; ethyl 3-amino-2-(4-chlorophenyl)-1H-imidazo[1,2-b]pyrazole-7-carboxylate; structure-activity relationship study, molecular docking studies based on 5'-adenylyl-beta,gamma-imidodiphosphate-bound enzyme, PDB ID 1ZXM, and ADP-bound form, PDB 1ZXN, and molecular dynamics simulation analysis for design of structure-based inhibitors, overview. The catalytic mode of inhibition proceeds by blocking the ATP-binding site; N-tert-butyl-2-(1H-pyrrol-2-yl)imidazo[1,2-a]pyridin-3-amine; N-tert-butyl-2-(2-chlorophenyl)imidazo[1,2-a]pyrazin-3-amine; N-tert-butyl-2-(3-methoxyphenyl)imidazo[1,2-a]pyrazin-3-amine; N-tert-butyl-2-(4-chlorophenyl)-7-methylimidazo[1,2-a]pyridin-3-amine; N-tert-butyl-2-(4-chlorophenyl)-9H-imidazo[1,2-a]benzimidazol-3-amine; N-tert-butyl-2-(4-chlorophenyl)imidazo[1,2-a]pyrazin-3-amine; N-tert-butyl-2-(4-chlorophenyl)imidazo[1,2-a]pyridin-3-amine; N-tert-butyl-2-(4-chlorophenyl)imidazo[1,2-a]pyrimidin-3-amine; N-tert-butyl-2-(naphthalen-1-yl)imidazo[1,2-a]pyridin-3-amine; N-tert-butyl-2-(pyridin-2-yl)imidazo[1,2-a]pyridin-3-amine; N-tert-butyl-2-phenylimidazo[1,2-a]pyrazin-3-amine; N-tert-butyl-2-phenylimidazo[1,2-a]pyridin-3-amine; N-tert-butyl-2-propylimidazo[1,2-a]pyridin-3-amine; N-tert-butyl-2-[4-(dimethylamino)phenyl]imidazo[1,2-a]pyridin-3-amine; N-tert-butyl-6-chloro-2-(4-chlorophenyl)imidazo[1,2-a]pyridin-3-amine; N-tert-butyl-6-chloro-2-(4-fluorophenyl)imidazo[1,2-a]pyridin-3-amine; N-tert-butylimidazo[1,2-a]pyrazin-3-amine; N-tert-butylimidazo[1,2-a]pyridin-3-amine
Localisation: nucleus
Source tissue: HEK-293 cell
pH optimum: 7.5 (ATPase and topoisomerase inhibition assay at); 8 (TopoII-mediated DNA decatenation assay at)
Temperature optimum: 37 °C (assay at)
Names used: hTopoIIalpha

Sunter, N.J.; Cowell, I.G.; Willmore, E.; Watters, G.P.; Austin, C.A. Role of topoisomerase IIalpha in DNA damage response following IR and etoposide (2010), J. Nucleic Acids, 2010, pii: 710589.
Organisms: Mus musculus
Protein: two isoforms of topoisomerase II, termed alpha and beta
Natural substrates and products: topoisomerase II is an enzyme that alters the topological state of DNA via a transient covalent enzyme-bridged double strand break in the DNA, through which a second DNA helix can pass
Inhibitors (-): etoposide (etoposide triggers the formation of topoisomerase II-DNA adducts. Enzyme-associated DNA breaks can be stabilised by drugs such as etoposide. The proteasome has a role in converting etoposide-stabilised protein-DNA complexes into frank double-strand breaks)
KM: kinetics of formation and removal of topoisomerase II-DNA complexes in response to ionising radiation or etoposide treatment, overview
Function: ionising radiation does not influence enzyme-DNA complexes and does not produce topoisomerase II-DNA adducts, overview. Topoisomerase II-DNA complexes inwild-type cells but not in TOP2beta-/- cells increase significantly at 24 hours with the proteasome inhibitor MG132, suggesting topoisomerase IIbeta adducts are removed by the proteasome
Localisation: nucleus
Source tissue: embryonic fibroblast cell line; mTOP2beta-4 cell (wild-type mouse embryonic fibroblasts); mtop2beta-5 cell (immortalized mouse fibroblasts lacking topoisomerase IIbeta)
Names used: topoisomerase IIalpha; topoisomerase IIbeta

Arjmand, F.; Muddassir, M. Design and synthesis of heterobimetallic topoisomerase I and II inhibitor complexes: In vitro DNA binding, interaction with 5'-GMP and 5'-TMP and cleavage studies (2010), J. Photochem. Photobiol. B, 101, 37-46.
Organisms: Homo sapiens
Substrates and products: substrate is negatively supercoiled pBR322 plasmid DNA
Cofactors: ATP
Metals and ions: Mg2+ (required)
Inhibitors (-): bis(2,2-dichloro-6-[[2-(hydroxy-kO)benzylidene]amino-kN]-4H-1,3,2-benzodioxastannin-4-onato)copper(2+); bis(2-hydroxy-5-[[2-(hydroxy-kO)benzylidene]amino-kN]benzoato)copper(2+); binding constant values of heterobimetallic complexes including Sn2+ and Cu2+ or Zn2+, and ligand 5-{[(1E)-(2-hydroxyphenyl)methylene]amino}-2-hydroxybenzoic acid with the DNA, NMR and mass spectrometric structure analysis, inhibitory potencies, overview; zinc bis(2-[(E)-[(2,2-dichloro-4-oxo-4H-1,3,2-benzodioxastannin-6-yl)imino]methyl]phenolate); zinc bis(2-[(E)-[(3-carboxy-4-hydroxyphenyl)imino]methyl]phenolate)
Localisation: nucleus
Source tissue: commercial preparation
pH optimum: 7.9 (assay at)
Temperature optimum: 37 °C (assay at)
Names used: Topoisomerase II

Heng, X.; Le, W.D. The function of DNA topoisomerase IIbeta in neuronal development (2010), Neurosci. Bull., 26, 411-416.
Organisms: Homo sapiens, Mus musculus
Protein: isozyme IIbeta [Homo sapiens, Mus musculus]
Function: malfunction (the migration of postmitotic cortical neurons is affected in Top IIbeta mutant embryos) [Mus musculus]; cortical neurons in Top IIbeta knockout mice show downregulated expression levels of certain neuronal genes, i.e. Robo1, catenin alpha 2, cadherin 8, and synaptotagmin [Mus musculus]; physiological function (the enzymatic activity of the IIbeta isoform is involved in the early stage of neuronal gene expression, probably through decondensation of the chromatin structure of the gene-containing region. The signal-dependent activation of gene transcription by nuclear receptors and other classes of DNA-binding transcription factors, including activating protein 1, requires DNA Top IIbeta-dependent, transient, site-specific dsDNA break formation, with subsequent activation of PARP-1 enzymatic function, which causes local changes of chromatin architecture. Top IIbeta controls and alters the topologic states of DNA during transcription, and is involved in processes such as chromosome condensation, chromatid separation, and the relief of torsional stress that occurs during DNA transcription and replication. Significant role of Top IIbeta in neuronal development through regulating expression of certain genes in cells committed to the neuronal fate after the final division, role of DNA Top IIbeta in axon guidance, overview) [Mus musculus, Homo sapiens]
Localisation: chromatin [Mus musculus, Homo sapiens]; cytoplasm (DNA Top IIbeta is localized in the nucleolus during interphase, and in the cytoplasm during mitosis) [Mus musculus, Homo sapiens]; nucleolus (DNA Top IIbeta is localized in the nucleolus during interphase, and in the cytoplasm during mitosis) [Mus musculus, Homo sapiens]; nucleoplasm (in the brain at embryonic stage) [Mus musculus, Homo sapiens]
Source tissue: brain (spatio-temporal expression pattern of DNA Top IIbeta, overview) [Mus musculus, Homo sapiens]; Top IIbeta has a distinct cellular localization pattern and a cell cycle expression profile. Its activity is constant throughout the cell cycle. The IIbeta isoform is abundantly expressed in cells that have undergone the final cell division and are committed to differentiation into neuronal cells [Mus musculus, Homo sapiens]; neuron (Top IIbeta is highly expressed in differentiating cerebellar neurons) [Mus musculus, Homo sapiens]; P-388 cell [Mus musculus]
Variants: IIbeta knockout embryos show downregulated expression of genes encoding proteins involved in neuron migration, e.g. Reln, Dab1, Sst and Robo1, cell adhesion, e.g. Catna2, Cdh4, Cdh8, Nell2 and Alcam, voltage-gated calcium channel activity, e.g. Cacna2d1 and Cacna2d3, synaptic transmission, e.g. Syt1, and cytoskeleton formation, e.g., neurofilament. The expression of some transcription factors, e.g. Myt1l, Ebf1 and Mef2c, implicated in various differentiation pathways, is also downregulated in the mutant [Mus musculus]
Cloning: gene Top IIbeta is located to chromosome 3p24 [Homo sapiens]
Names used: DNA Top IIbeta [Mus musculus, Homo sapiens]; DNA topoisomerase IIbeta [Mus musculus, Homo sapiens]

Obado, S.O.; Bot, C.; Echeverry, M.C.; Bayona, J.C.; Alvarez, V.E.; Taylor, M.C.; Kelly, J.M. Centromere-associated topoisomerase activity in bloodstream form Trypanosoma brucei (2011), Nucleic Acids Res., 39, 1023-1033.
Organisms: Trypanosoma brucei, Trypanosoma brucei Lister 427
Protein: clone 221a [Trypanosoma brucei, Trypanosoma brucei Lister 427]
Inhibitors (-): etoposide (mediates inhibition of the DNA ligation step in the Topo-II decatenation reaction) [Trypanosoma brucei]
Function: malfunction (in bloodstream form Trypanosoma brucei, RNAi-mediated depletion of topoisomerase-IIalpha, but not topoisomerase-IIbeta, results in the abolition of centromere-localized activity and is lethal) [Trypanosoma brucei]; the variable carboxyl terminal region of topoisomerase-II has a major role in regulating biological function [Trypanosoma brucei]; physiological function (topoisomerase-II is important for chromosome segregation and accumulates at centromeres during prometaphase, where it resolves the DNA catenations that represent the last link between sister chromatids) [Trypanosoma brucei]
Localisation: centromer (associated) [Trypanosoma brucei]; the enzyme contains a nuclear targeting sequence of 6 residues [Trypanosoma brucei]
Source tissue: epimastigote [Trypanosoma brucei]; bloodstream form [Trypanosoma brucei]
Post-translational modification: the enzyme contains two putative sumoylation motifs, both at corresponding sites in the C-terminal region. Sumoylation of the enzyme is not required for centromere-specific cleavage activity, in contrast to other species [Trypanosoma brucei]
Variants: the Topo-II decatenation reaction is completely abolished in Topo-IIalpha knockout cells, while this is not the case in Topo-IIbeta knockout cells. Expression of Topo-II can rescue the bloodstream form from the effects of Topo-IIalpha knockdown. Complementation of the Topo-IIalpha RNAi phenotype by expression of truncated versions of the Trypanosoma cruzi enzyme, overview [Trypanosoma brucei]
Subunits: the variable C-terminal region of topoisomerase-II has a major role in regulating biological function [Trypanosoma brucei]
Cloning: expression of C-terminally c-Myc-tagged Topo-IIalpha [Trypanosoma brucei]
Names used: topoisomerase-II [Trypanosoma brucei]

Cowell, I.G.; Papageorgiou, N.; Padget, K.; Watters, G.P.; Austin, C.A. Histone deacetylase inhibition redistributes topoisomerase IIbeta from heterochromatin to euchromatin (2011), Nucleus, 2, 61-71.
Organisms: Homo sapiens, Mus musculus
Inhibitors (-): epirubicin (a so called topoisomerase poison, which stabilizes the enzyme-linked double-strand break, that is otherwise transient and rapidly religated) [Homo sapiens, Mus musculus]; etoposide (a so called topoisomerase poison, which stabilizes the enzyme-linked double-strand break, that is otherwise transient and rapidly religated) [Homo sapiens, Mus musculus]
Function: histone deacetylase inhibition, e.g., by trichostatin A, redistributes topoisomerase IIbeta from heterochromatin to euchromatin, overview. Treatment with trichostatin A displaces topoIIbeta from the heterochromatin with similar kinetics to the displacement of HP1beta proteins [Mus musculus, Homo sapiens]; physiological function (topoisomerase II is an essential enzyme that allows the passage of one DNA duplex through a second one. The enzyme introduces an enzyme-bridged DNA double-strand break in one double helix through which a second duplex can be passed) [Mus musculus]; physiological function (topoisomerase II is an essential enzyme that allows the passage of one DNA duplex through a second one. The enzyme introduces an enzyme-bridged DNA double-strand break in one double helix through which a second duplex can be passed. Topoisomerase IIbeta potentiates the inhibitory effects of mitoxantrone and mAMSA on cell growth) [Homo sapiens]
Localisation: chromatin (topoisomerase IIbeta is heterochromatin-associated) [Mus musculus, Homo sapiens]; nucleus [Mus musculus, Homo sapiens]
Source tissue: A-549 cell [Homo sapiens]; C127I cell [Mus musculus]; K-562 cell [Homo sapiens]; NALM-6 cell [Homo sapiens]
Subunits: dimer [Mus musculus, Homo sapiens]
Names used: topoIIbeta [Mus musculus, Homo sapiens]; topoisomerase IIbeta [Mus musculus, Homo sapiens]

Gilroy, K.L.; Austin, C.A. The impact of the C-terminal domain on the interaction of human DNA topoisomerase II alpha and beta with DNA (2011), PLoS ONE, 6, e14693.
Organisms: Homo sapiens
Protein: isozymes alpha and beta
Natural substrates and products: the C-terminal domain of topoisomerase IIbeta but not topoisomerase IIalpha affects the binding of the enzyme to the DNA. It alters the enzyme's KD for DNA binding. Differential modes of action of the two isoforms in vivo, overview
Substrates and products: the enzyme contains an active site tyrosine within the winged helix domain, role of the C-terminal domain in the topoisomerase II-DNA interaction, overview
Metals and ions: Ca2+ (supports strand passage by both of the human topoisomerase II isozymes); Mg2+ (supports strand passage by both of the human topoisomerase II isozymes); Mn2+ (supports strand passage by both of the human topoisomerase II isozymes); presence of metal ions has no effect on DNA substrate binding, role of divalent metal ions in strand passage activity, overview
Activators (+): the strength of interaction of human topoisomerase IIbeta, but not topoisomerase IIalpha, with a DNA substrate is significantly increased in the absence of the C-terminal domain
Inhibitors (-): the C-terminal domain of topoisomerase IIbeta acts as a negative regulator
Function: passage of the full length and truncated enzymes in the presence of a number of supporting metal ions shows no difference in relative decatenation between isoforms; physiological function (type II DNA topoisomerases are essential, ubiquitous enzymes that act to relieve topological problems arising in DNA from normal cellular activity. Their mechanism of action involves the ATP-dependent transport of one DNA duplex through a transient break in a second DNA duplex; metal ions are essential for strand passage. The two isozymes have distinct roles in the cell, overview. The C-terminal domain of topoisomerase IIbeta acts as a negative regulator)
Localisation: nucleus
Variants: construction of truncated topoisomerase II isozymes lacking the C-terminal domain, overview
Subunits: dimer (the enzyme contains an active site tyrosine within the winged helix domain, domains of full length topoisomerase II isozymes, overview)
pH optimum: 7.5 (assay at)
Temperature optimum: 20 °C (DNA binding assay at)
Names used: DNA topoisomerase II alpha; DNA topoisomerase II beta